# STIM1 mutation
KEGG variant 6786v2, Homo sapiens
Type: Loss of function
Gene: STIM1  stromal interaction molecule 1 isoform 2 precursor

## Variations
  mutations; OmimVar: 605921

## Networks
  Calcium signaling (nt06528)

## Diseases
  Combined immunodeficiency (H00093)

## References
  Parry DA et al. A homozygous STIM1 mutation impairs store-operated calcium entry and natural killer cell effector function without clinical immunodeficiency. J Allergy Clin Immunol 137:955-7.e8 (2016) doi:10.1016/j.jaci.2015.08.051
  Silva-Rojas R et al. STIM1/ORAI1 Loss-of-Function and Gain-of-Function Mutations Inversely Impact on SOCE and Calcium Homeostasis and Cause Multi-Systemic Mirror Diseases. Front Physiol 11:604941 (2020) doi:10.3389/fphys.2020.604941
